FMP48 (SGD:S000003284)
Organism: Saccharomyces cerevisiae S288C
Type: Gene Ontology causal activity model

Annotated activities:
- FMP48 acts in protein phosphorylation [PMID 16319894]
- FMP48 has protein kinase activity [PMID 17557329]
Other statements:
- FMP48 (located in mitochondrion) [PMID 14576278]